SynGO synapse annotation of Nrxn3
GO-CAM causal activity model. Organism: Mus musculus.
Rationale: Fig.5: "Nrx3-C1ql2/3 Signaling Recruits KARs in Cultured Hippocampal Neurons" - "To define the roles for Nrx3-C1ql2/3 interactions in organizing KAR-containing synapses, we expressed Nrx3β+SS525b together with C1ql2 and C1ql3 (C1ql2+3) on the surface of HEK293 cells and cocultured them with C1ql2/3 null hippocampal neurons. We found that endogenous GluK2/3, as well as neuroligin 1 (NL1, a receptor that binds to all Nrx isoforms) and PSD95, accumulated in hippocampal neurons contacting HEK293 cells (Figure 5A). However, when Nrx3β+SS525b was expressed without C1ql2+3, NL1 and PSD95, but not GluK2/3, formed clusters in C1ql2/3 null hippocampal neurons (Figure 5A). " Note: the role of C1ql2/3 is further detailed in other figures of the paper.. Experimental description: Endogenous C1ql2, C1ql3, and GluK2/3 immunoreactivities in WT hippocampus. Arrows indicate CA3 stratum lucidum. Insets show immunoreactivity in mice lacking a corresponding gene to confirm antibody specificity. (Legend Fig. 1A, p. 754) - Overexpressed Nrx3 is of mouse species: "a set of constructs for Mus musculus Nrx3β (+SS4+SS5)-ectodomain (RefSeq: NP_001239003.1"
Gene products: Nrxn3

Annotated activities:
1. activity of Nrxn3 [cell-based assay, confocal microscopy, over expression analysis: PMID 27133466]
   part of: neurotransmitter receptor localization to postsynaptic specialization membrane (occurs in glutamatergic synapse (part of hippocampal formation)) [PMID 27133466]